# farnesyl-diphosphate:protein-cysteine farnesyltransferase
KEGG reaction R09844

## Equation
trans,trans-Farnesyl diphosphate + Protein-cysteine <=> S-Farnesyl protein + Diphosphate

## Compounds
- Diphosphate (C00013, H4P2O7)
- trans,trans-Farnesyl diphosphate (C00448, C15H28O7P2)
- Protein-cysteine (C20119, C11H15N5O6SR4(C2H2NOR)n)
- S-Farnesyl protein (C20120, C26H39N5O6SR4(C2H2NOR)n)

## Substrate-product pairs
- Protein-cysteine / S-Farnesyl protein (RC00069)
- trans,trans-Farnesyl diphosphate / S-Farnesyl protein (RC03004)

## Pathways
- Terpenoid backbone biosynthesis (map00900)
- Biosynthesis of secondary metabolites (map01110)

## Enzymes
- protein farnesyltransferase (EC 2.5.1.58)

## Orthologs
- protein farnesyltransferase subunit beta (FNTB, K05954): human CHURC1-FNTB, FNTB; budding yeast RAM1; Arabidopsis ERA1
- protein farnesyltransferase/geranylgeranyltransferase type-1 subunit alpha (FNTA, K05955): human FNTA; budding yeast RAM2; Arabidopsis FTA

## Cross-references
- RHEA: 13348
